Organism: Homo sapiens

Ligands in cell-cell communication lists:
CD99 (CD99 antigen): listed by CellChatDB v2, Cellinker (via LIANA), LIANA consensus, NicheNet v2, connectomeDB2020; CD99 signalling; cell-cell contact; plasma membrane; secreted ligand; PMID 18234675
MXRA5 (Matrix-remodeling-associated protein 5): listed by Cellinker (via LIANA), LIANA consensus, NicheNet v2
AXL (Tyrosine-protein kinase receptor UFO): listed by Cellinker (via LIANA)
EPHA7 (Ephrin type-A receptor 7): listed by Cellinker (via LIANA)
IL1RAPL1 (Interleukin-1 receptor accessory protein-like 1): listed by Cellinker (via LIANA)
LILRA3 (Leukocyte immunoglobulin-like receptor subfamily A member 3): listed by Cellinker (via LIANA)

Receptor: PILRB
Protein name: Paired immunoglobulin-like type 2 receptor beta